Curated chemical-gene interactions, Comparative Toxicogenomics Database
Organism: Daphnia magna

Interactions in context:
- [SNI protein results in increased reduction of 4-oxo-2-nonenal] which results in increased abundance of the compound (PMID 35085582)

Compound: 4-hydroxy-2-nonenal (MeSH C027576)
